MIBiG BGC0001611: guangnanmycin

Organism: Streptomyces sp. CB01883 (NCBI taxon 1703943)
Biosynthetic class: PKS, Type I
Locus: MF925481.1
Annotation: completeness unknown, quality questionable.

Compounds
- guangnanmycin: class Cyclic polyketide, Macrocyclic polyketide, Macrocyclic; SMILES CC(/C=C/C(C/C=C(C)/CC[C@](CC(O)=O)(SSC)CC1=O)=C)=C/C2=CSC(C3(CC3)N1)=N2; structure evidence: NMR [doi:10.1073/pnas.1716245115]; Mass spectrometry [PMID 29229819, doi:10.1073/pnas.1716245115]; database ids npatlas:NPA028328

Genes, in cluster order
- ATY69549.1 (441 aa, + strand): putative lanthionine synthetase. predicted role: biosynthetic, additional; domains LANC_like
- gnmA (ATY69550.1; 145 aa, + strand): truncated hemoglobin
- gnmB (ATY69551.1; 2339 aa, + strand): hybrid nonribosomal peptide synthetase/type I polyketide synthase. predicted role: biosynthetic; domain order PP-binding - Heterocyclization - Heterocyclization - AMP-binding - PP-binding - PKS_KS(Trans-AT-KS)
- gnmC (ATY69552.1; 252 aa, + strand): type II thioesterase. predicted role: biosynthetic, additional; domain order Thioesterase
- gnmD (ATY69553.1; 255 aa, - strand): 4'-phosphopantetheinyl transferase. predicted role: biosynthetic, additional; domain order ACPS
- gnmE (ATY69554.1; 410 aa, + strand): HMG-CoA synthase. predicted role: biosynthetic, additional
- gnmF (ATY69555.1; 268 aa, + strand): enoyl-CoA hydratase. predicted role: biosynthetic, additional; domain order ECH
- gnmG (ATY69556.1; 829 aa, + strand): acyltransferase/oxidoreductase. predicted role: biosynthetic; domain order PKS_AT
- gnmH (ATY69557.1; 2175 aa, + strand): type I polyketide synthase. predicted role: biosynthetic; domain order PKS_PP - PKS_KS(Trans-AT-KS) - Trans-AT_docking - PKS_KR - ACP - PKS_KS(Trans-AT-KS)
- gnmI (ATY69558.1; 518 aa, + strand): antibiotic efflux protein. predicted role: transport
- gnmJ (ATY69559.1; 299 aa, + strand): hypothetical protein
- gnmK (ATY69560.1; 803 aa, + strand): acyltransferase/oxidoreductase. predicted role: biosynthetic; domain order PKS_AT
- gnmL (ATY69561.1; 310 aa, + strand): hypothetical protein
- gnmM (ATY69562.1; 121 aa, - strand): glyoxalase/bleomycin resistance protein
- gnmN (ATY69563.1; 135 aa, - strand): hypothetical protein
- gnmO (ATY69564.1; 238 aa, + strand): N-acetylglucosaminyl deacetylase. predicted role: biosynthetic, additional; domains PIG-L
- gnmP (ATY69565.1; 248 aa, - strand): methyltransferase. predicted role: biosynthetic, additional; domain order oMT
- gnmQ (ATY69566.1; 702 aa, - strand): putative alpha/beta hydrolase. predicted role: biosynthetic, additional; domains PF00561, Abhydrolase_6
- gnmR (ATY69567.1; 84 aa, + strand): peptidyl carrier protein. predicted role: biosynthetic, additional; domain order PP-binding
- gnmS (ATY69568.1; 542 aa, + strand): adenylation protein. predicted role: biosynthetic, additional; domain order AMP-binding
- gnmT (ATY69569.1; 7422 aa, + strand): type I polyketide synthase. predicted role: biosynthetic; domain order PKS_DH - ACP - PKS_KR - PKS_KS(Trans-AT-KS) - PKS_DHt - ECH - ACP_beta - PKS_KS(Trans-AT-KS) - PKS_DHt - PKS_DH2 - PKS_KR - cMT - PKS_PP - PKS_KS(Trans-AT-KS) - Trans-AT_docking - PKS_KR - ACP - PKS_KS(Trans-AT-KS) - ACP - LPG_synthase_C - Beta_elim_lyase
- gnmU (ATY69570.1; 415 aa, + strand): HMG-CoA synthase. predicted role: biosynthetic, additional
- gnmV (ATY69571.1; 91 aa, + strand): acyl carrier protein. predicted role: biosynthetic, additional; domain order PP-binding
- gnmW (ATY69572.1; 423 aa, + strand): beta-ketoacyl-ACP synthase. predicted role: biosynthetic, additional; domain order PKS_KS(Iterative-KS)
- gnmX (ATY69573.1; 417 aa, + strand): cytochrome P450 oxygenase. predicted role: biosynthetic, additional; domains p450
- gnmY (ATY69574.1; 433 aa, + strand): aminotransferase. predicted role: biosynthetic, additional; domain order Aminotran_1_2
- gnmZ (ATY69575.1; 229 aa, - strand): Crp/Fnr family transcriptional regulator. predicted role: regulatory
- ATY69576.1 (761 aa, + strand): AfsR-like regulatory protein. predicted role: regulatory

References: PMID 29229819, doi:10.1073/pnas.1716245115